Curated chemical-gene interactions, Comparative Toxicogenomics Database
Organism: Homo sapiens

Interactions in context:
- the compound binds to and results in decreased activity of AR protein (PMID 27633901)
- the compound binds to and results in decreased activity of ESR1 protein (PMID 27633901)
- the compound binds to and results in decreased activity of NR3C1 protein (PMID 27633901)
- the compound binds to and results in decreased activity of PGR protein (PMID 27633901)
- the compound binds to and results in increased activity of THRB protein (PMID 27633901)

Compound: 2,6-di-tert-butyl-4-hydroxy-4-methyl-2,5-cyclohexadien-1-one (MeSH C038639)
